Caption: Effects of adding Asp, Glu and Met on the metabolic pathway of A. pasteurians
Paper: Effect of aspartic acid and glutamate on metabolism and acid stress resistance of Acetobacter pasteurianus. Haisong Yin, et al. Microb Cell Fact. 2017;16:109. PMC5472864, F2
Pathway figure: Adding Asp, Glu and Met on the metabolic pathway of A
